Automatic matches of the figure's words to Homo sapiens gene names (unchecked): ADH1A, ADH1B, ADHFE1, ADH1C, WDTC1, ADH7, ADH6, ADH5, ADH4

Caption: Schematic summary of the C. cacaofunesta mitochondrial proteome survey. (A) Detailed representation of a hypha, including the nucleus and the mitochondria. (B) Nuclear – mitochondrial communication represented by the protein import (predicted/identified by LC-MS/MS). In the mitochondria are represented proteins involved in pyruvate dehydrogenase complex (PDH) and tricarboxylic acids cycle (TCA). Also, are represented aldehyde dehydrogenase (ADH); hypothetical proteins; novel proteins and proteins encoded in mtDNA. (C) Zoom of the mitochondrial subcompartments. Proteins involved in oxidative phosphorylation (OXPHOS) and polypeptides with probable role in pathogenicity are depicted. Cytochrome-dependent respiratory chain components (complexes I to V); alternative respiratory pathway including alternative NADH (NADH alt) and alternative oxidase (AOX); glutathione S-transferases (GST); ATP-binding cassette transporters (ABC) and protein homologous to mitochondrial carrier of Fussarium oxysporum (FOW1).
Paper: Global analyses of Ceratocystis cacaofunesta mitochondria: from genome to proteome. Alinne Batista Ambrosio, et al. BMC Genomics. 2013;14:91-91. PMC3605234, Figure 6
Pathway figure: Schematic summary of the C
